BCR, NFKB, and PI3K/AKT/mTOR deregulation in MCL
Mantle cell lymphoma: biology, pathogenesis, and the molecular basis of treatment in the genomic era. Patricia Pérez-Galán, et al. Blood. 2011 Jan 6;117(1):26-38. PMC3037747, F4

BCR, NF-κB, and PI3K/AKT/mTOR deregulation in MCL. BCR engagement induces SYK phosphorylation, which in turn activates phospholipase C-γ (PLC-γ) and protein kinase C-β (PKC-β). PI3K functions as a transducer of BCR signaling and can be activated by SYK-dependent phosphorylation of CD19 and B-cell PI3K adaptor protein (BCAP). PI3K phosphorylates phosphatidylinositol-4,5-bisphosphate (PIP2) on the plasma membrane to generate the second messenger, phosphatidylinositol-3,4,5-trisphosphate (PIP3). This process is reverted by PTEN. PI3K then phosphorylates PDK1 and the serine/threonine kinase AKT (Thr308) that activates mTOR (by inactivation of the inhibitor TSC1/2) and NF-κB (by activation of IKK). Only the mTOR complex 1 (mTORC1) is under AKT control and activates cap-dependent translation through S6K and 4E-BP1. mTOR complex 2 (mTORC2) can phosphorylate AKT (Ser473), increasing its kinase activity. Canonical NF-κB activation through AKT, or PKC-β involves IKK-mediated phosphorylation of the inhibitor IκBα, resulting in its proteasomal degradation and release of bound transcription factors that can then translocate to the nucleus. A20 and FAF1 inhibit NF-κB activation. The alternative pathway is activated by phosphorylation of p100 by IKKα complexes and subsequent proteasomal generation of p52. The cytokine BAFF/BLyS by binding to BAFF-R activates both canonical and noncanonical pathways. NF-κB transcription factors form heterodimers and homodimers to activate the transcription of genes involved in survival, proliferation, and apoptosis. Several steps in these signaling pathways are altered in MCL; blue symbols (Δ) indicate molecules inactivated or down-regulated; red symbols, molecules activated or overexpressed. Illustration by Paulette Dennis.

Automatic matches of the figure's words to Homo sapiens gene names (unchecked): BCR, PTEN, BLNK, TSC2, FAF1, RELA, RELB, XIAP
